a short-chain fatty alcohol (cpd45580) in ModelSEED biochemistry

formula C3H7OR, charge 0; SMILES *CCCO

MetaCyc Short-Chain-Alcohols

Formed in:
- a short-chain fatty alcohol [inside] <=> a short-chain fatty alcohol [outside] (rxn58516)